Osteoclast signaling
Organism: Pan troglodytes. WikiPathways WP890.
This pathway was inferred from Homo sapiens pathway WP12(r20697)] with a 88% conversion rate.
Classified as: signaling pathway pertinent to development; osteoclast; signaling pathway

Signaling pathways involved in osteoclast activation.

Interactions (the order is not curated; it follows the arrows of the diagram):
1. H⁺ -> GPR68
2. GPR68 -> Osteoclast activation
3. LOC473183 (IFNB1) -> IFNAR1
4. TNFRSF11B -| TNFSF11
5. TNFSF11 -> TNFRSF11A
6. H⁺ -> H⁺
7. CTSK -> CTSK
8. TRAP -> TRAP
9. Na⁺ -> Na⁺
10. Ca²⁺ -> Ca²⁺

Also drawn, without a connecting line: PDGFB; TRPV5; ATP6V1G1; ITGB3; SLC9A1; SPP1; Pi

Genes and proteins (13): TNFRSF11B, PDGFB, TRPV5, TNFSF11, CTSK, IFNB1, SLC9A1, ATP6V1G1, TNFRSF11A, IFNAR1, ITGB3, GPR68, SPP1

Metabolites: Na⁺, H⁺, Pi, Ca²⁺

Diagram labels: PDGF-BB complex; Osteoclast; Bone